A human signalling or metabolic network element (an asterisk marks a variant)

Definition:
NH3 -- CPS1 >> OTC >> ASS1 >> ASL >> ARG1/2 -> Urea+Ornithine

Steps:
1) NH3 (Ammonia) is converted or moved to Urea+Ornithine (Urea+L-Ornithine) by CPS1, then OTC, then ASS1, then ASL, then ARG1/2 (ARG1, ARG2).

Metabolites:
  Ammonia (C00014)
  Urea (C00086)
  L-Ornithine (C00077)

Genes:
  CPS1; carbamoyl-phosphate synthase 1 (GeneID 1373)
  OTC; ornithine carbamoyltransferase (GeneID 5009)
  ASS1; argininosuccinate synthase 1 (GeneID 445)
  ASL; argininosuccinate lyase (GeneID 435)
  ARG1; arginase 1 (GeneID 383)
  ARG2; arginase 2 (GeneID 384)

The network described above: Urea cycle
KEGG network element N00593, Homo sapiens
Type: Reference

Network maps:
  Urea cycle (nt06010)

Pathways:
  Arginine biosynthesis (hsa00220)
